A drug

Properties:
Formula: C824H1292N216O276
Exact mass: 18629.3704
Mol weight: 18640.35
Type: Peptide
Sequence: AEAKYAKEAD DAAVEIASLP NLTWDQWYAF IQKLRDDPSQ SSELLSEAKK LNDSQAPKAS GSLAEAKEAA NAELDSYGVS DFYKRLIDKA KTVEGVEALK DAILAALPGT GGGGSAEAKY AKEADDAAVE IASLPNLTWD QWYAFIQKLR DDPSQSSELL SEAKKLNDSQ APK

Efficacy:
Anti-inflammatory

Targets:
IL17A

Pathways of the targets:
Cytokine-cytokine receptor interaction (hsa04060)
IL-17 signaling pathway (hsa04657)
Th17 cell differentiation (hsa04659)

Class:
Immunological agent
DG02019  Interleukin inhibitor

The drug described above: Izokibep (USAN/INN)
KEGG drug D12278

Classification:
Drug groups > Immunological agent > DG02019  Interleukin inhibitor
Target-based classification of drugs > Signaling molecules and receptors > Cytokines > Interleukins > IL17A

Comment:
Affibody molecule
Treatment of non-infectious, non-anterior uveitis

Cross-references:
CAS: 2226130-02-3
PubChem: 497620691
